Organism: Rattus norvegicus
Source: PhosphoSitePlus regulatory sites

Modified sites with a known effect (1):
- S86 phosphorylation: GRGRGRYsDRFSSRR | process: RNA splicing, altered | PMID 15684423

Protein: Srsf5 (serine and arginine rich splicing factor 5)
Protein type: RNA processing; RNA-binding; Spliceosome
UniProt: Q09167
